Relations of Homo sapiens OR8S1 in Comparative Toxicogenomics Database, through Pathway Commons

OR8S1 is affected by arsenite(3-) [PMID 23974009]; benzo[a]pyrene [PMID 27901495].